9 reactions in ModelSEED biochemistry, ordered through shared intermediates.

1. H2O + 2-Hydroxyhepta-2,4-dienedioate <=> 4-Hydroxy-2-ketopimelate
  R04895, rxn03347; EC 4.2.1.-; dG'0 -4.4 +/- 0.5 kcal/mol (eQuilibrator)
2. 4-Hydroxy-2-ketopimelate <=> Pyruvate + 4-Oxobutanoate
  4-hydroxy-2-oxo-heptandioate succinate semialdehyde-lyase (pyruvate-forming), rxn01202; EC 4.1.2.-, 4.1.2.52; dG'0 1.8 +/- 0.5 kcal/mol (eQuilibrator)
3. H2O + NADP + 4-Oxobutanoate => NADPH + Succinate + 2 H+
  Succinate-semialdehyde:NADP+ oxidoreductase, rxn00509; EC 1.2.1.16, 1.2.1.79; dG'0 -8.0 +/- 0.7 kcal/mol (eQuilibrator)
4. O2 + 4-Hydroxyphenylacetate + FADH2 => H2O + FAD + Homoprotocatechuate
  4 HPA 3-hydroxylase, rxn24966; EC 1.14.14.9
5. O2 + Homoprotocatechuate => H+ + 5-Carboxymethyl-2-hydroxymuconic semialdehyde
  3,4-Dihydroxyphenylacetate:oxygen 2,3-oxidoreductase (decyclizing), rxn02366; EC 1.13.11.15
6. H2O + NAD + 5-Carboxymethyl-2-hydroxymuconic semialdehyde => NADH + 2 H+ + 5-Carboxymethyl-2-hydroxymuconate
  5-carboxymethyl-2-hydroxymuconic-semialdehyde:NAD+ oxidoreductase, rxn03055; EC 1.1.1.312, 1.2.1.45, 1.2.1.60; dG'0 -9.3 +/- 0.4 kcal/mol (eQuilibrator)
7. 5-Carboxymethyl-2-hydroxymuconate <=> 5-Carboxy-2-oxohept-3-enedioate
  5-Carboxymethyl-2-hydroxymuconate delta2,delta4-2-oxo,delta3-isomerase, rxn03040; EC 5.3.3.10; dG'0 -3.0 +/- 0.4 kcal/mol (eQuilibrator)
8. H+ + 5-Carboxy-2-oxohept-3-enedioate => CO2 + 2-Oxohept-3-enedioate
  5-Oxopent-3-ene-1,2,5-tricarboxylate carboxy-lyase, rxn02884; EC 4.1.1.68
9. H2O + 2-Oxohept-3-enedioate <=> 4-Hydroxy-2-ketopimelate
  R04131, rxn02882; EC 4.2.1.-, 4.2.1.163; dG'0 -0.6 +/- 0.4 kcal/mol (eQuilibrator)

These steps belong to the MetaCyc pathway 4-hydroxyphenylacetate degradation.
Classes: Aromatic Compound Degradation; Degradation/Utilization/Assimilation